Jag1: innate immunity interactions
Curated in InnateDB. Organism: Mus musculus.

Ctnnb1 interacts with Jag1 (physical association; Jag1 dna). chromatin immunoprecipitation assay, peritoneal macrophage, peritoneum, PMID 21862586